# Letosteine (INN)
KEGG drug D07380
Also called: Viscotiol (TN)

## Properties
  Formula: C10H17NO4S2
  Exact mass: 279.0599
  Mol weight: 279.38

## Efficacy
  Mucolytic

## Classification
  Anatomical Therapeutic Chemical (ATC) classification > R RESPIRATORY SYSTEM > R05 COUGH AND COLD PREPARATIONS > R05C EXPECTORANTS, EXCL. COMBINATIONS WITH COUGH SUPPRESSANTS > R05CB Mucolytics > R05CB09 Letosteine

## Comment
  Cysteine derivative
  ATC code: R05CB09

## Cross-references
  CAS: 53943-88-7
  PubChem: 51091716
  LigandBox: D07380
  NIKKAJI: J10.818I
